Regulon: FapR regulon
Organism: Staphylococcus epidermidis ATCC 12228
Source: RegPrecise 3
Regulator type: Transcription factor
Regulation mode: repressor
Size: 8 genes in 4 operons
Method: comparative genomics reconstruction; positions are relative to the first gene's start codon
Biological process: Fatty acid biosynthesis
Effector: Malonyl-CoA; Malonyl-ACP
Regulator family: FapR
Regulator locus tag: SE0903
Regulog: FapR - Staphylococcaceae

Regulated operons:
Operon perR
  Site: ATTAATATTAAGTAATAAT at -48 (score 5.4)
  perR (SE1545): peroxide-responsive repressor PerR
Operon fapR-plsX-fabD-fabG
  Site: TTTAAGACTTGGTACTAAA at 17 (score 6)
  fapR (SE0903): transcriptional regulator of fatty acid biosynthesis
  plsX (SE0904): fatty acid/phospholipid synthesis protein PlsX
  fabD (SE0905): malonyl CoA-acyl carrier protein transacylase
  fabG (SE0906): 3-oxoacyl-(acyl-carrier protein) reductase
Operon fabI
  Site: TTTATTATCAGGTACTAAA at -109 (score 5.8)
  fabI (SE0712): enoyl-(acyl carrier protein) reductase
Operon fabH-fabF
  Site: ATTAATACCTGGTATTAAA at -43 (score 6.3)
  fabH (SE0677): 3-oxoacyl-[acyl-carrier-protein] synthase III
  fabF (SE0678): 3-oxoacyl-[acyl-carrier-protein] synthase II
